MNXR199218: S-adenosyl-L-methionine:gentamicin X2 C6'-methyltransferase

Reaction: S-adenosyl-L-homocysteine (MNXM1102167) + 5'-deoxyadenosine (MNXM1103313) + Antibiotic G-418 (MNXM738021) + L-methionine (MNXM738804) + Acceptor (MNXM8975) = Reduced acceptor (MNXM1102419) + 2 S-adenosyl-L-methionine (MNXM1363767) + gentamicin X2 (MNXM54877)
Not balanced or not checked.
EC numbers: 2.1.1.390 (gentamicin X2 methyltransferase)

The same reaction in each source database:
- KEGG R13180 (S-adenosyl-L-methionine:gentamicin X2 C6'-methyltransferase): Gentamicin X2 + 2 S-Adenosyl-L-methionine + Reduced acceptor <=> Antibiotic G-418 + 5'-Deoxyadenosine + L-Methionine + S-Adenosyl-L-homocysteine + Acceptor
